Ligand: ADORA3
Organism: Homo sapiens
Protein name: Adenosine receptor A3

Receptors in cell-cell communication lists:
1. ENTPD1 (Ectonucleoside triphosphate diphosphohydrolase 1): listed by CellChatDB v2, OmniPath ligrecextra; most lists have ligand and receptor the other way round; CD39 signalling; cell-cell contact